fenuron + 2 reduced [2Fe-2S]-[ferredoxin] + O2 + 2 H(+) = 1-methyl-3-phenylurea + formaldehyde + 2 oxidized [2Fe-2S]-[ferredoxin] + H2O
Rhea reaction RHEA:65796

Left side:
- fenuron: CHEBI:5013; formula C9H12N2O, charge 0; SMILES CN(C)C(=O)Nc1ccccc1
- O2 [dioxygen]: CHEBI:15379; formula O2, charge 0; SMILES O=O
- 2 x reduced [2Fe-2S]-[ferredoxin]: GENERIC:10001; reactive part [2Fe-2S](1+) (CHEBI:33738)
- 2 x H(+) [hydron]: CHEBI:15378; formula H, charge 1; SMILES [H+]
Right side:
- 1-methyl-3-phenylurea: CHEBI:157705; formula C8H10N2O, charge 0; SMILES CNC(=O)Nc1ccccc1
- formaldehyde: CHEBI:16842; formula CH2O, charge 0; SMILES C=O
- H2O [water]: CHEBI:15377; formula H2O, charge 0; SMILES O
- 2 x oxidized [2Fe-2S]-[ferredoxin]: GENERIC:10000; reactive part [2Fe-2S](2+) (CHEBI:33737)
Reaction SMILES (left to right): CN(C)C(=O)NC1=CC=CC=C1.S1[Fe]S[Fe+]1.S1[Fe]S[Fe+]1.O=O.[H+].[H+]>>CNC(=O)NC1=CC=CC=C1.[H]C([H])=O.S1[Fe+]S[Fe+]1.S1[Fe+]S[Fe+]1.[H]O[H]
Status: approved, chemically balanced.
Cross-references: MetaCyc RXN-21364
Specific form of: a 1,1-dimethyl-3-phenylurea + 2 reduced [2Fe-2S]-[ferredoxin] + O2 + 2 H(+) = a 1-methyl-3-phenylurea + formaldehyde + 2 oxidized [2Fe-2S]-[ferredoxin] + H2O (RHEA:65768)

Enzymes curated in Swiss-Prot (2 proteins, 1 organisms):
- Sphingobium sp. (strain YBL2): pdmA, N,N-dimethyl phenylurea N-demethylase subunit alpha (S5RR11; physiological direction left-to-right; experimental; PMID:24123738); pdmB, N,N-dimethyl phenylurea N-demethylase subunit beta (S5SC42; physiological direction left-to-right; experimental; PMID:24123738)

Literature: PMID:24123738
